Pathway: pectin degradation
Organism: Xanthomonas campestris pv. campestris (strain ATCC 33913 / DSM 3586 / NCPPB 528 / LMG 568 / P 25)

Class: Glycan metabolism

Sub-pathway: 2-dehydro-3-deoxy-D-gluconate from pectin
Step 4 of 5: 4-deoxy-L-threo-5-hexosulose-uronate ketol-isomerase, gene kduI (XCC0151), UniProt Q8PE32, EC 5.3.1.17
  5-dehydro-4-deoxy-D-glucuronate = 3-deoxy-D-glycero-2,5-hexodiulosonate [RHEA:23896]
  Cofactors: Zn(2+)
  Function: Catalyzes the isomerization of 5-dehydro-4-deoxy-D-glucuronate to 3-deoxy-D-glycero-2,5-hexodiulosonate.
  Evidence for the pathway: by sequence model
